# cobalt-precorrin-7 (C5)-methyltransferase
EC 2.1.1.289
Class: Transferases > Transferring one-carbon groups > Methyltransferases
Systematic name: S-adenosyl-L-methionine:precorrin-7 C5-methyltransferase
Also called: CbiE

[Reaction]
S-adenosyl-L-methionine + cobalt-precorrin-7 = S-adenosyl-L-homocysteine + cobalt-precorrin-8

[Reactions in KEGG]
Cobalt-precorrin 7 + S-Adenosyl-L-methionine <=> Cobalt-precorrin 8 + S-Adenosyl-L-homocysteine (R07775)

[Substrates]
S-adenosyl-L-methionine; cobalt-precorrin-7

[Products]
S-adenosyl-L-homocysteine; cobalt-precorrin-8

[Pathways]
Porphyrin metabolism (map00860)
Metabolic pathways (map01100)

[Comment]
This enzyme catalyses the methylation at C-5 of cobalt-precorrin-7, a step in the anaerobic (early cobalt insertion) adenosylcobalamin biosynthesis pathway. The equivalent activity in the aerobic adenosylcobalamin biosynthesis pathway is catalysed by the bifunctional enzyme EC 2.1.1.132, precorrin-6B C5,15-methyltransferase (decarboxylating).

[Orthologs]
precorrin-6B C5,15-methyltransferase / cobalt-precorrin-6B C5,C15-methyltransferase (cobL-cbiET, K00595)
cobalt-precorrin-7 (C5)-methyltransferase (cbiE, K03399)

[History]
EC 2.1.1.289 created 2010

[References]
Santander PJ et al. Structural characterization of novel cobalt corrinoids synthesized by enzymes of  the vitamin B12 anaerobic pathway. Bioorg Med Chem 14:724-31 (2006) PMID:16198574
Moore SJ et al. Elucidation of the anaerobic pathway for the corrin component of cobalamin (vitamin B12). Proc Natl Acad Sci U S A 110:14906-11 (2013) PMID:23922391
